HERC2P2 (Homo sapiens): relations recorded in Comparative Toxicogenomics Database
This database curates links between chemicals and genes. Its gene-to-gene pairs are inferred by rule, often only because both genes are linked to the same chemical, so the cited papers may not show a direct effect.

HERC2P2 has its expression controlled by INS [PMID 28628672].
HERC2P2 is affected by 3-isobutyl-1-methyl-7H-xanthine [PMID 28628672]; 4,4'-sulfonyldiphenol [PMID 28628672]; Resveratrol [PMID 23557933]; Selenium [PMID 19244175]; Vitamin E [PMID 19244175]; bisphenol A [PMID 36232920]; bisphenol F [PMID 28628672]; dexamethasone [PMID 28628672]; indometacin [PMID 28628672]; mercury dibromide [PMID 26272509]; p-chloromercuribenzoic acid [PMID 26272509]; perfluorooctane-1-sulfonic acid [PMID 27153767].